# Fetus or newborn affected by alcohol transmitted via placenta or breast milk
Organism: Homo sapiens
Source: DisGeNet, disease

Members (2):
- ADNP, VIP